A drug group

Class
Neuropsychiatric agent
DG01658  Serotonin and norepinephrine reuptake inhibitor (SNRI)
Metabolizing enzyme substrate
DG01644  CYP2D6 substrate
DG01633  CYP3A/CYP3A4 substrate
DG02913  CYP3A4 substrate

This drug group is Venlafaxine.
KEGG drug group DG00959

Members
D08670  Venlafaxine (INN)
D00821  Venlafaxine hydrochloride (JAN/USP)  <JP/US>
D12403  Venlafaxine besylate monohydrate  <US>

Comment
ATC code: N06AX16
